perfluorotetradecanoic acid
Homo sapiens, Comparative Toxicogenomics Database, MeSH C000720111

Perfluorotetradecanoic acid results in increased expression of mRNA:
- ACACA, ATF4, CDKN1A, CXCL1, ERN1, EXTL1, F2RL2, FGF23, GAL3ST1, HLA-DRB5, HSPA5, IL1B, IL24, IL6, KRT7, MMP2, NUPR1, SCD, SDC2, SREBF1, SUSD2, SYT14, TIMP2, TNF (PMID 36251517)
- FABP, FASN, SCD (PMID 37806615)

Perfluorotetradecanoic acid results in decreased expression of mRNA:
- APOB, CHST9, COL17A1, FASN, HLA-DRB1, MYL10, SPP1, TF, TIMP3, ZBTB7C (PMID 36251517)

Perfluorotetradecanoic acid results in decreased activity of protein:
- HSD11B2 (PMID 36878351)
- HSD3B1 (PMID 36122607)
- SRD5A1 (PMID 38574835)

Perfluorotetradecanoic acid results in increased expression of protein:
- PPARA, SCD, SREBF1 (PMID 37806615)

Perfluorotetradecanoic acid affects the expression of mRNA:
- FABP1 (PMID 36251517)

Interactions in context:
- [perfluorooctanoic acid co-treated with perfluorotetradecanoic acid] results in decreased expression of ATG7 mRNA (PMID 37806615)
- [perfluorooctanoic acid co-treated with perfluorobutyric acid co-treated with perfluorotetradecanoic acid] results in increased expression of EIF4EBP1 protein (PMID 37806615)
- [perfluorooctanoic acid co-treated with perfluorobutyric acid co-treated with perfluorotetradecanoic acid] results in decreased expression of FASN protein (PMID 37806615)
- [perfluorooctanoic acid co-treated with perfluorobutyric acid co-treated with perfluorotetradecanoic acid] results in increased expression of MAP1LC3B protein (PMID 37806615)
- [perfluorooctanoic acid co-treated with perfluorobutyric acid co-treated with perfluorotetradecanoic acid] results in decreased expression of PPARG protein (PMID 37806615)
- [perfluorooctanoic acid co-treated with perfluorobutyric acid co-treated with perfluorotetradecanoic acid] results in decreased expression of SCD protein (PMID 37806615)
- [perfluorooctanoic acid co-treated with perfluorotetradecanoic acid] results in decreased expression of SQSTM1 mRNA (PMID 37806615)
- [perfluorooctanoic acid co-treated with perfluorobutyric acid co-treated with perfluorotetradecanoic acid] results in decreased expression of SREBF1 protein (PMID 37806615)

Effects on cell and tissue processes:
- perfluorotetradecanoic acid promotes the reaction [Oleic Acid results in increased lipid droplet formation], in Hepatocytes, Cell Line, Tumor (PMID 36251517)
- [perfluorooctanoic acid co-treated with perfluorobutyric acid co-treated with perfluorotetradecanoic acid] results in increased negative regulation of autophagy, in Liver, Stem Cells, Cell Line (PMID 37806615)
- perfluorotetradecanoic acid promotes the reaction [regorafenib results in increased negative regulation of cellular metabolic process], in Hepatocytes, Cell Line, Tumor (PMID 36251517)
- perfluorotetradecanoic acid promotes the reaction [Sorafenib results in increased negative regulation of cellular metabolic process], in Hep G2 Cells (PMID 36251517)
- perfluorotetradecanoic acid results in increased positive regulation of cell population proliferation, in Hepatocytes, Cell Line, Tumor (PMID 36251517)
- perfluorotetradecanoic acid results in increased positive regulation of cellular metabolic process, in Hepatocytes, Cell Line, Tumor (PMID 36251517)
- perfluorotetradecanoic acid results in increased positive regulation of endoplasmic reticulum unfolded protein response, in Hepatocytes, Cell Line, Tumor (PMID 36251517)
- perfluorotetradecanoic acid results in increased positive regulation of reactive oxygen species biosynthetic process, in Hepatocytes, Cell Line, Tumor (PMID 36251517)
